YLPM1 (YLP motif containing 1)
Signalling relations curated in SPIKE. Organism: Homo sapiens.

- Interacts with: RB1CC1 (IP) [PMID 20562859]; CHGB (Y2H) [PMID 17145710]; PRMT1 (Y2H) [PMID 17145710]; BMP1 (IP) [PMID 16169070]